Active RNA Polymerase I (Active RNA Polymerase I [nucleoplasm])
Signalling relations curated in SPIKE. Organism: Homo sapiens.
Generated from Reactome Active_RNA_Polymerase_I__nucleoplasm_1

Complex with members: RNA Polymerase I Holoenzyme (Human), RRN3